Text mining of the figure suggests these Homo sapiens genes: BRCA2, FANCD2, PSEN1, WDTC1, ATP8A2, SLC2A1, INS, IGF1

Caption: Summary of energy flow and substrate metabolism at bioenergetic “branch points” where changes in LOAD cells have been identified in this study. Upregulated processes are indicated in red and downregulated processes in blue. Production of NAD and NADH to transfer protons (H+) and electrons (e–) is reduced in LOAD cells (1). Glucose uptake and INS/IGF-1 signaling (2) are impaired and baseline glycolytic activities (3) are increased in LOAD cells; however, stimulation of glycolysis by glycolytic substrates is diminished. In addition, LOAD cells have reduced metabolism of lactate, a key metabolite produced by astrocytes and released for uptake by neurons to support energy production [, , ]. Lactate is converted from or can be converted to pyruvate that is the end product of glycolysis and metabolized in the mitochondria to Acetyl-CoA and oxaloacetate to fuel the Krebs cycle (4) that generates the reducing agents FADH2 and NADH, and ATP. LOAD cells have deficiencies in activating the Krebs cycle. Because glycolytically produced cytosolic NADH cannot pass the outer mitochondrial membrane, protons and electrons are transported through the G3P shuttle (5) and MAS (6) that generate FADH2 in the intermembrane space and NADH in the mitochondrial matrix, respectively. LOAD NPCs have diminished G3P shuttle activity and both LOAD NPCs and astrocytes exhibit increased activation of MAS. LOAD cells also have increased transport of fatty acids to the mitochondria through carnitine carriers and their metabolism in β-oxidation (7), as an alternative pathway to produce FADH2, NADH, ATP, and Acetyl-CoA. The protons and electrons carried by NADH and FADH2 are used to generate a proton gradient in the ETC (8), which includes complexes I-V, coenzyme Q, and cytochrome C, and leads to the production of ATP by OxPhos. In general, OxPhos is increased in LOAD cells; however, LOAD astrocytes have diminished direct substrate activation of complex I and II. Finally, the functional changes at these bioenergetic and metabolic “branch points” are associated with transcriptional changes of genes that are involved in these processes.
Paper: Brain cells derived from Alzheimer’s disease patients have multiple specific innate abnormalities in energy metabolism. Woo-In Ryu, et al. Mol Psychiatry. 2021;26(10):5702-5714. PMC8758493, F5
Pathway figure: Bioenergetic and metabolic alterations in LOAD
